MNXR120717: long-chain-acyl-CoA--trehalose acyltransferase

Reaction: hexadecanoyl-CoA + alpha,alpha-trehalose = 2-O-hexadecanoyl-alpha,alpha-trehalose + CoA
Mass and charge balanced.
EC numbers: 2.3.1.279 (long-chain-acyl-CoA--trehalose acyltransferase)

The same reaction in each source database:
- MetaCyc RXN-17176: palmitoyl-CoA + alpha,alpha-trehalose => 2-palmitoyl-trehalose + coenzyme A
- Rhea 44052: alpha,alpha-trehalose + hexadecanoyl-CoA = 2-O-hexadecanoyl-alpha,alpha-trehalose + CoA
- ModelSEED rxn46270: Palmitoyl-CoA + TRHL = CoA + 2-palmitoyl-trehalose
